A human disease entry

Pathogens:
  Trypanosoma cruzi

Drugs:
  Nifurtimox

The disease described above: Chagas disease
KEGG disease H00358
Also called: American trypanosomiasis
Category: Parasitic infectious disease

Chagas disease, also known as American trypanosomiasis, is caused by infection with protozoan parasite Trypanosoma cruzi. The infection is transmitted by hematophagous reduviid insect vectors through fecal contamination. The majority of infected individuals live in Latin American countries. Chagas disease is characterized by an acute phase followed by a chronic phase, with sustained inflammation that causes cardiomyopathy, digestive disorders, and neuropathies.

Disease pathway maps:
  Chagas disease (hsa05142)

Classification:
  Human diseases in ICD-11 classification > 01 Certain infectious or parasitic diseases > Parasitic diseases > Nonintestinal protozoal diseases > 1F53  Chagas disease
  Genome-based classification of infectious diseases > Parasitic infections (protists) > Infections caused by Euglenozoa

Comment:
  Vector: Rhodnius prolixus (Reduviid bug)

Cross-references:
  ICD-11: 1F53
  MeSH: D014355
  MedlinePlus: 001372

References:
  Bern C. Chagas' Disease. N Engl J Med 373:456-66 (2015) doi:10.1056/NEJMra1410150
  Guarner J. Chagas disease as example of a reemerging parasite. Semin Diagn Pathol 36:164-169 (2019) doi:10.1053/j.semdp.2019.04.008
